Ptdss1, phosphatidylserine synthase 1 (Mus musculus)

Lipid-related gene in the LIPID MAPS Proteome Database (LMP002565). Gene ID 19210. UniProt Q99LH2.

Synonyms: AU044268; AW539008; PSS-1; mKIAA0024
Alternate names: phosphatidylserine synthase 1; PtdSer Synthase-1; ptdSer synthase 1; serine-exchange enzyme I
Map Location: 13 B-C1 13 34.54 cM
EC Number: 2.7.8.29
Catalytic Activity: L-1-phosphatidylethanolamine + L-serine = L-1- phosphatidylserine + ethanolamine.
Disruption Phenotype: Null mice are viable, fertile and have a normal life span. Toal serine exchange is reduced up to 85%, but apart from in liver, the phosphatatidylserine content was unaltered. Elimination of either Pss1 or Pss2, but not both, is compatible with mouse viability. Mice can tolerate as little as 10% serine-exchange activity and are viable with small amounts of phosphatidylserine and phosphatidylethanolamine content. to phosphatidylethanolamine. {ECO:0000269 PubMed:18343815}.
Enzyme Regulation: Potently inhibited by choline in the mitochondria-associated membrane (MAM). Very little inhibition by choline in the endoplasmic reticulum (ER) per se. {ECO:0000269 PubMed:10938271}.
Function: Catalyzes a base-exchange reaction in which the polar head group of phosphatidylethanolamine (PE) or phosphatidylcholine (PC) is replaced by L-serine. In membranes, PTDSS1 catalyzes mainly the conversion of phosphatidylcholine. Also converts, in vitro and to a lesser extent, phosphatidylethanolamine. {ECO:0000269 PubMed:10432300, ECO:0000269 PubMed:9516423}.
Pathway: Phospholipid metabolism; phosphatidylserine biosynthesis.
Similarity: Belongs to the phosphatidyl serine synthase family. {ECO:0000305}.
Subcellular Location: Endoplasmic reticulum membrane {ECO:0000269 PubMed:10938271}; Multi-pass membrane protein {ECO:0000269 PubMed:10938271}. Note=Highly enriched in the mitochondria-associated membrane (MAM).
Tissue Specificity: Expressed in kidney, testis, lung, skeletal muscle, liver brain, heart and spleen with highest expression in testis, liver, heart and brain. {ECO:0000269 PubMed:10432300}.
KEGG pathways: Glycerophospholipid metabolism; Metabolic pathways
GO function: transferase activity (IEA)
GO process: phosphatidylserine biosynthetic process (IEA)
GO component: endoplasmic reticulum membrane (IDA); integral component of membrane (IEA); membrane (ISS)
Domains: Phosphatidyl serine synthase